# References for The Bacterial Microcompartment Shell/Pore-forming Protein-1 (BMC-SP1) Family (TC 1.S.1)

Cheng, S., Y. Liu, C.S. Crowley, T.O. Yeates, and T.A. Bobik. (2008). Bacterial microcompartments: their properties and paradoxes. Bioessays 30: 1084-1095.
Chowdhury, C., S. Chun, A. Pang, M.R. Sawaya, S. Sinha, T.O. Yeates, and T.A. Bobik. (2015). Selective molecular transport through the protein shell of a bacterial microcompartment organelle. Proc. Natl. Acad. Sci. USA 112: 2990-2995.
Crowley, C.S., D. Cascio, M.R. Sawaya, J.S. Kopstein, T.A. Bobik, and T.O. Yeates. (2010). Structural insight into the mechanisms of transport across the Salmonella enterica Pdu microcompartment shell. J. Biol. Chem. 285: 37838-37846.
Crowley, C.S., M.R. Sawaya, T.A. Bobik, and T.O. Yeates. (2008). Structure of the PduU shell protein from the Pdu microcompartment of Salmonella. Structure 16: 1324-1332.
Dryden, K.A., C.S. Crowley, S. Tanaka, T.O. Yeates, and M. Yeager. (2009). Two-dimensional crystals of carboxysome shell proteins recapitulate the hexagonal packing of three-dimensional crystals. Protein. Sci. 18: 2629-2635.
Faulkner, M., I. Szabó, S.L. Weetman, F. Sicard, R.G. Huber, P.J. Bond, E. Rosta, and L.N. Liu. (2020). Molecular simulations unravel the molecular principles that mediate selective permeability of carboxysome shell protein. Sci Rep 10: 17501.
Heldt, D., S. Frank, A. Seyedarabi, D. Ladikis, J.B. Parsons, M.J. Warren, and R.W. Pickersgill. (2009). Structure of a trimeric bacterial microcompartment shell protein, EtuB, associated with ethanol utilization in Clostridium kluyveri. Biochem. J. 423: 199-207.
Kerfeld, C.A., M.R. Sawaya, S. Tanaka, C.V. Nguyen, M. Phillips, M. Beeby, and T.O. Yeates. (2005). Protein structures forming the shell of primitive bacterial organelles. Science 309: 936-938.
Menon, B.B., S. Heinhorst, J.M. Shively, and G.C. Cannon. (2010). The carboxysome shell is permeable to protons. J. Bacteriol. 192: 5881-5886.
Ochoa, J.M., P. Dershwitz, M. Schappert, S. Sinha, T.I. Herring, T.O. Yeates, and T.A. Bobik. (2023). A single shell protein plays a major role in choline transport across the shell of the choline utilization microcompartment of 536. Microbiology (Reading) 169:.
Pang, A., S. Frank, I. Brown, M.J. Warren, and R.W. Pickersgill. (2014). Structural insights into higher order assembly and function of the bacterial microcompartment protein PduA. J. Biol. Chem. 289: 22377-22384.
Park, J., S. Chun, T.A. Bobik, K.N. Houk, and T.O. Yeates. (2017). Molecular Dynamics Simulations of Selective Metabolite Transport across the Propanediol Bacterial Microcompartment Shell. J Phys Chem B 121: 8149-8154.
Sagermann, M., A. Ohtaki, and K. Nikolakakis. (2009). Crystal structure of the EutL shell protein of the ethanolamine ammonia lyase microcompartment. Proc. Natl. Acad. Sci. USA 106: 8883-8887.
Saier, M.H., Jr. (2013). Microcompartments and protein machines in prokaryotes. J. Mol. Microbiol. Biotechnol. 23: 243-269.
Sawaya, M.R., G.C. Cannon, S. Heinhorst, S. Tanaka, E.B. Williams, T.O. Yeates, and C.A. Kerfeld. (2006). The structure of β-carbonic anhydrase from the carboxysomal shell reveals a distinct subclass with one active site for the price of two. J. Biol. Chem. 281: 7546-7555.
Slininger Lee, M.F., C.M. Jakobson, and D. Tullman-Ercek. (2017). Evidence for Improved Encapsulated Pathway Behavior in a Bacterial Microcompartment through Shell Protein Engineering. ACS Synth Biol 6: 1880-1891.
Sommer, M., M. Sutter, S. Gupta, H. Kirst, A. Turmo, S. Lechno-Yossef, R.L. Burton, C. Saechao, N.B. Sloan, X. Cheng, L.G. Chan, C.J. Petzold, M. Fuentes-Cabrera, C.Y. Ralston, and C.A. Kerfeld. (2019). Heterohexamers Formed by CcmK3 and CcmK4 Increase the Complexity of Beta Carboxysome Shells. Plant Physiol. 179: 156-167.
Sutter, M., S. McGuire, B. Ferlez, and C.A. Kerfeld. (2019). Structural Characterization of a Synthetic Tandem-Domain Bacterial Microcompartment Shell Protein Capable of Forming Icosahedral Shell Assemblies. ACS Synth Biol 8: 668-674.
Takenoya, M., K. Nikolakakis, and M. Sagermann. (2010). Crystallographic insights into the pore structures and mechanisms of the EutL and EutM shell proteins of the ethanolamine-utilizing microcompartment of Escherichia coli. J. Bacteriol. 192: 6056-6063.
Tanaka, S., C.A. Kerfeld, M.R. Sawaya, F. Cai, S. Heinhorst, G.C. Cannon, and T.O. Yeates. (2008). Atomic-level models of the bacterial carboxysome shell. Science 319: 1083-1086.
Tanaka, S., M.R. Sawaya, C.A. Kerfeld, and T.O. Yeates. (2007). Structure of the RuBisCO chaperone RbcX from Synechocystis sp. PCC6803. Acta Crystallogr D Biol Crystallogr 63: 1109-1112.
Trettel, D.S., S.L. Pacheco, A.K. Laskie, and C.R. Gonzalez-Esquer. (2024). Modeling bacterial microcompartment architectures for enhanced cyanobacterial carbon fixation. Front Plant Sci 15: 1346759.
Yeates, T.O., Y. Tsai, S. Tanaka, M.R. Sawaya, and C.A. Kerfeld. (2007). Self-assembly in the carboxysome: a viral capsid-like protein shell in bacterial cells. Biochem Soc Trans 35: 508-511.